MNXR174258: deoxyribonuclease V

Reaction: a deoxyribonucleic acid (MNXM162317) + H2O (WATER) = H(+) (MNXM1) + 5-Phospho-terminated-DNAs (MNXM488482) + 3-Hydroxy-Terminated-DNAs (MNXM728569)
Mass and charge balanced.
EC numbers: 3.1.21.7 (deoxyribonuclease V)

The same reaction in each source database:
- ModelSEED rxn17819 (deoxyribonuclease V; 3.1.21.7-RXN.c; DNase V; Escherichia coli endodeoxyribonuclease V; endodeoxyribonuclease V): H2O + DNA-N = H+ + 3-Hydroxy-Terminated-DNAs + 5-Phospho-terminated-DNAs
